Organism: Homo sapiens

Regulation collected from pathway and interaction resources:
AR (Androgen receptor) regulates transcription of [this gene product] [HTRIdb; PMID 20610535]
FOXP3 (Forkhead box protein P3) regulates transcription of [this gene product] [HTRIdb; PMID 20554955]
HIF1A (Hypoxia-inducible factor 1-alpha) regulates transcription of [this gene product] [HTRIdb; PMID 19828020]
Binding partners, no direction known: CDK5 [HINT, HuRI, IntAct; PMID 25852190, 33961781, 32296183]

Intercellular roles and location: intracellular

Target: CCNI
Identifier: Q14094
Protein name: Cyclin-I